Relations of Homo sapiens SHMT2 in Recon X, through Pathway Commons
Pathway Commons derived these pairs by rule from the database's reactions. Any PMIDs belong to those reactions, and may not test the pair.

SHMT2 catalyses a step that follows the step catalysed by AGXT2 [PMID 2158891, 8505317, 8611185, 8999870, 9038835, 9783918 and 3 more]; AMT [PMID 6469978, 8505317, 8611185, 9038835, 15355973, 21876188]; DLD [PMID 8505317, 8611185, 9038835, 15355973]; ENTPD1 [PMID 7592562, 8505317, 8611185, 9038835]; ENTPD3 [PMID 7592562, 8505317, 8611185, 9038835]; ENTPD8 [PMID 7592562, 8505317, 8611185, 9038835]; ETNPPL [PMID 8505317, 8611185, 9038835, 9783918, 15240345]; GCAT [PMID 3536927, 8505317, 8611185, 9038835, 10712613, 21876188]; GCSH [PMID 8505317, 8611185, 9038835, 15355973]; GLDC [PMID 8505317, 8611185, 9038835, 15355973]; GLYAT [PMID 657530, 3707752, 8505317, 8611185, 9038835, 10079066 and 2 more]; MTHFD1 [PMID 8218174, 8505317, 8611185, 9038835, 12937168]; MTHFD1L [PMID 8218174, 8505317, 8611185, 9038835, 12937168]; MTHFD2 [PMID 8218174, 8505317, 8611185, 9038835, 12937168]; PIPOX [PMID 8505317, 8611185, 8999870, 9038835, 10444331, 10642506]; SARDH [PMID 8505317, 8611185, 9038835, 10444331, 21876188, 22825317].
SHMT2 catalyses a step that precedes the step catalysed by ALAS1 [PMID 627563, 2095458, 2263504, 8505317, 8611185, 8999870 and 1 more]; ALAS2 [PMID 627563, 2095458, 2263504, 8505317, 8611185, 8999870 and 1 more]; AMT [PMID 627563, 6469978, 8505317, 8611185, 9038835, 15355973 and 1 more]; DLD [PMID 627563, 8505317, 8611185, 9038835, 15355973]; ENTPD1 [PMID 627563, 7592562, 8505317, 8611185, 9038835]; ENTPD3 [PMID 627563, 7592562, 8505317, 8611185, 9038835]; ENTPD8 [PMID 627563, 7592562, 8505317, 8611185, 9038835]; FPGS [PMID 1409616, 8505317, 8611185, 8662720, 9038835, 10777604 and 1 more]; GCAT [PMID 627563, 2263504, 8505317, 8611185, 8999870, 9038835 and 1 more]; GCSH [PMID 627563, 8505317, 8611185, 9038835, 15355973]; GLDC [PMID 627563, 8505317, 8611185, 9038835, 15355973]; GLYAT [PMID 627563, 657530, 3707752, 8505317, 8611185, 8999870 and 4 more]; MTHFD1 [PMID 1881876, 8218174, 8505317, 8611185, 8999870, 9038835 and 1 more]; MTHFD1L [PMID 8218174, 8505317, 8611185, 8999870, 9038835, 12937168 and 3 more]; MTHFD2 [PMID 8218174, 8505317, 8611185, 8999870, 9038835, 12937168 and 1 more].
SHMT2 controls consumption of (6R)-5,10-methylenetetrahydrofolate(2-) [PMID 8505317, 8611185, 9038835]; (6S)-5,6,7,8-tetrahydrofolate(2-) [PMID 8505317, 8611185, 9038835]; 3-hydroxy-N(6),N(6),N(6)-trimethyl-L-lysine [PMID 627563]; L-serine [PMID 8505317, 8611185, 9038835]; glycine [PMID 8505317, 8611185, 9038835].
SHMT2 controls production of (6R)-5,10-methylenetetrahydrofolate(2-) [PMID 8505317, 8611185, 9038835]; (6S)-5,6,7,8-tetrahydrofolate(2-) [PMID 8505317, 8611185, 9038835]; 4-trimethylammoniobutanal [PMID 627563]; L-serine [PMID 8505317, 8611185, 9038835]; glycine [PMID 627563, 8505317, 8611185, 9038835].